Phosphatidylinositols
Ovis aries, Comparative Toxicogenomics Database, MeSH D010716

Interactions in context:
- Progesterone inhibits the reaction [OXT protein results in increased abundance of Phosphatidylinositols] (PMID 16254031)
- Phosphatidylinositols promotes the reaction [Copper results in increased degradation of PRNP protein] (PMID 16640559)
- Phosphatidylinositols promotes the reaction [PRNP protein binds to PRNP protein] (PMID 16640559)
